Daclatasvir (USAN)
KEGG drug D10065

[Properties]
- Formula: C40H50N8O6
- Exact mass: 738.3853
- Mol weight: 738.87

[Efficacy]
- Antiviral, NS5A inhibitor

[Targets]
- HCV NS5A

[Pathways of the targets]
- Viral genome structure (ko03230)
- Viral replication (ko03240)
- Hepatitis C (ko05160)

[Metabolism]
- Enzyme: CYP3A4
- Transporter: ABCB1

[Interactions]
- CYP inhibition: CYP3A
- Enzyme inhibition: UGT1A1

[Class]
- Antiviral
- DG03198  Anti-HCV agent
- DG01999  HCV NS5A inhibitor
- Metabolizing enzyme substrate
- DG01633  CYP3A/CYP3A4 substrate
- DG02913  CYP3A4 substrate
- Metabolizing enzyme inhibitor
- DG02852  CYP3A/CYP3A4 inhibitor
- DG02887  UGT1A1 inhibitor
- Transporter substrate
- DG01665  ABCB1 substrate

[Classification]
- Anatomical Therapeutic Chemical (ATC) classification > J ANTIINFECTIVES FOR SYSTEMIC USE > J05 ANTIVIRALS FOR SYSTEMIC USE > J05A DIRECT ACTING ANTIVIRALS > J05AP Antivirals for treatment of HCV infections > J05AP07 Daclatasvir
- Drug groups > Antiviral > DG03198  Anti-HCV agent > DG01999  HCV NS5A inhibitor > DG01669  Daclatasvir
- Drug groups > Metabolizing enzyme substrate > DG01633  CYP3A/CYP3A4 substrate > DG02913  CYP3A4 substrate > DG01669  Daclatasvir
- Drug groups > Metabolizing enzyme inhibitor > DG02852  CYP3A/CYP3A4 inhibitor > DG01669  Daclatasvir
- Drug groups > Metabolizing enzyme inhibitor > DG02887  UGT1A1 inhibitor > DG01669  Daclatasvir
- Drug groups > Transporter substrate > DG01665  ABCB1 substrate > DG01669  Daclatasvir
- Antimicrobials > Antivirals > Genome replication inhibitor > HCV NS5A/NS5B inhibitor
- Drug metabolizing enzymes and transporters [br08309.html] > Drug metabolizing enzymes
- Drug metabolizing enzymes and transporters [br08309.html] > Drug transporters

[Comment]
- Treatment of hepatitis C
- ATC code: J05AP07
- Chemical structure group: DG01669

[Cross-references]
- PubChem: 135626785
- LigandBox: D10065
